# hsa-let-7a-5p

Organism: Homo sapiens
Source: DIANA-TarBase

Experimentally supported targets (925):
ABCA2, ABCC10, ABCC8, ABCF1, ABCF2, ABI1, ABL1, ABT1, ACAD9, ACBD5, ACE, ACLY, ACOX1, ACTR3, ACVR1C, ADAM9, AEN, AFAP1L1, AGAP3, AGO1, AGO2, AKR1A1, ALAS1, ALDH7A1, ALDOA,
ALG3, ALOX5, AMMECR1L, ANAPC5, ANGPTL2, ANKRD13B, ANKRD52, ANP32A, ANP32E, ANPEP, AP2A1, AP3M1, AP5M1, APBA2, API5, APLN, AREL1, ARF4, ARHGAP27, ARHGAP28, ARHGEF15, ARHGEF17, ARHGEF7, ARID1B, ARID3A,
ARL2BP, ARRB1, ARRDC1-AS1, ARRDC3, ASCC3, ASF1B, ATG16L1, ATG9A, ATP13A3, ATP2A2, ATP6V1C1, ATP6V1F, ATP6V1G1, ATP8B3, ATXN2L, AXIN1, B4GALT1, B4GALT5, B4GAT1, BACH1, BAHD1, BAZ2A, BBX, BCAT1, BCOR,
BIRC3, BLOC1S1, BLVRB, BMP4, BMP5, BMP6, BORCS8, BPTF, BRAF, BRMS1L, BRWD1, BTG2, CAB39, CABIN1, CABLES1, CAD, CALM3, CALU, CAPRIN2, CARM1, CASP8AP2, CAV1, CBL, CBX2, CBX5,
CCDC71L, CCL7, CCNB2, CCND1, CCND2, CCNG1, CCNJ, CCNJL, CCNY, CCT3, CD80, CD81, CDC27, CDC34, CDC42EP2, CDC42EP4, CDC42SE1, CDCA7L, CDH5, CDIP1, CDK13, CDK16, CDK6, CDK9, CDKN1A,
CDV3, CELSR3, CEP170B, CEP290, CERK, CHD3, CHPF2, CHST3, CKAP4, CLDN12, CLINT1, CLPTM1, CLUH, CMIP, CMKLR1, CNKSR3, CNOT1, CNOT7, CNOT9, CNTRL, COIL, COL15A1, COL18A1, COL1A1, COL27A1,
COL4A1, COL4A2, COPB2, COPS3, COPS6, COQ10B, CORO1C, COTL1, CPD, CPEB4, CPSF1, CREB3L2, CREBBP, CRY2, CRYBG3, CS, CSK, CSNK1G3, CTD-2368P22.1, CTDP1, CTNNA1, CTPS2, CTSA, CTSB, CTSZ,
CUEDC2, CUL2, CXXC5, CYC1, CYP2R1, CYRIB, DAG1, DAXX, DCP2, DDB1, DDHD1, DDOST, DDX6, DEDD, DEGS1, DENND6A, DGCR2, DHPS, DHTKD1, DHX30, DICER1, DIP2B, DLGAP4, DNAJB11, DNAJC6,
DNASE1, DNMT1, DOCK4, DOT1L, DPF2, DPH3, DROSHA, DST, DUSP10, DUSP18, DUSP2, DUSP3, DUSP4, DUSP5, DYNC1H1, ECE1, EDEM3, EDN1, EHD1, EHMT1, EIF2AK1, EIF2AK4, EIF3C, EIF3D, EIF4E2,
EIF4EBP1, EIF4EBP2, ELAVL1, ELK4, ELL2, EMP1, ENSG00000255103, EPG5, EPHA2, ERCC6, ERGIC1, ERGIC3, ERO1A, ETF1, ETS2, EXOC4, EXTL3, F2R, FADD, FADS3, FAM13A, FAM222B, FAM43A, FANCM, FAR1,
FARP2, FARSA, FBN1, FBXL14, FBXL5, FBXL7, FBXO11, FBXO17, FBXO6, FCHO2, FGFR1, FHIP2A, FIGN, FKBP3, FLCN, FLII, FLRT2, FMNL3, FNDC3A, FNIP2, FOSL1, FOXK2, FOXN2, FOXP1, FRMD4A,
FRS2, FSTL1, FUCA1, FYN, FZD2, FZD3, GARRE1, GARS1, GATM, GBE1, GBF1, GDAP2, GDI1, GEMIN4, GGA2, GGA3, GGNBP2, GIT2, GLB1, GLRX5, GLS, GMFB, GNG5, GNS, GOLT1B,
GP5, GPATCH8, GPD2, GPHN, GPN1, GPR137C, GPR161, GPR63, GPR85, GRAMD1A, GSN, GSPT1, GSTO1, GTF3C1, H1-10, H2AX, H2AZ2, H3-3B, H4C4, H6PD, HAPSTR1, HDAC3, HDLBP, HECTD1, HERC1,
HIC1, HIF1AN, HIF3A, HIPK2, HIVEP2, HMGA2, HMGCS1, HMOX2, HNRNPU, HOMER2, HOOK1, HOXA9, HSP90B1, HTT, HUWE1, ID1, IDH1, IFI16, IFI44L, IFITM10, IFT57, IGDCC4, IGF1R, IGF2BP1, IGF2BP2,
IKZF2, IL6R, IMP4, INPP5F, INSR, INTS1, INTS14, IRAK2, IRGQ, IRS2, ITGAV, ITM2C, ITPR3, ITSN2, JAK1, JAM3, JMJD1C, JPT1, JUNB, JUP, KAT6A, KCTD12, KDELR1, KDM2A, KDM6A,
KDM6B, KHSRP, KIF1C, KIF2A, KIF5C, KIRREL1, KLF10, KLF7, KLHDC3, KLHL24, KLHL42, KMT2A, KMT2B, KMT2D, KPNA2, KPNA6, LAMC3, LANCL1, LARP1, LCOR, LDB1, LDB2, LDLRAD3, LEPROT, LEPROTL1,
LFNG, LIFR, LILRB4, LIMD1, LLGL1, LPGAT1, LRBA, LRGUK, LRIG3, LRP1, LRRC47, LRRC59, LSM8, LTAP1, LYPLA2, MACC1, MACF1, MAGI2, MAML1, MAML3, MAP1B, MAP2K4, MAP3K1, MAP3K2, MAP3K3,
MAP4, MAPK6, MAPKBP1, MARS1, MARS2, MAVS, MBD6, MBNL2, MBTPS1, MBTPS2, MCM3AP, MDM4, MEAK7, MED11, MED12, MED13L, MED14, MED19, MED6, MELK, MELTF, MFHAS1, MGAT1, MIB1, MICAL2,
MIEF1, MKI67, MLEC, MLLT10, MMADHC, MMP14, MMRN1, MOB1A, MOB1B, MOB3A, MRPS2, MSH6, MSN, MT-ATP8, MT-CO1, MT-ND5, MTHFD2, MTMR12, MTMR14, MTMR9, MTUS1, MTUS2, MUC16, MYBL2, MYCBP,
MYCBP2, MYH9, MYO1E, MYO5A, MYO9B, NAA30, NAA80, NAGA, NANS, NAP1L1, NARF, NAV1, NAV2, NBEAL2, NCKAP5L, NCOR1, NCOR2, NDST2, NDUFS2, NDUFV3, NEK9, NEMP1, NF2, NFAT5, NFIA,
NHLRC3, NIBAN2, NIPA1, NIPA2, NLGN2, NLK, NNT, NOD1, NOL4L, NOP10, NOTCH4, NPAT, NPEPPS, NPR1, NR2C2, NR2F2, NR4A1, NRARP, NRAS, NRP1, NT5C2, NUDT16, NUMA1, NUP153, NUP160,
NUP58, NXF1, OSBP2, OSGEPL1, OSTC, OSTF1, OXA1L, OXSR1, P3H1, P4HA2, PA2G4, PALD1, PAPOLA, PARD3, PARG, PARP1, PARVB, PATL1, PBRM1, PBX3, PCDH1, PCDH7, PCDHAC2, PCGF3, PCIF1,
PCM1, PCNA, PCNX3, PCYT2, PDCD4, PDE4DIP, PDHX, PDPR, PDS5A, PDZD8, PEDS1-UBE2V1, PEX11B, PEX14, PFKFB3, PGAP6, PGPEP1, PHB2, PHC2, PHF1, PHF19, PHLDB2, PI4KB, PIEZO1, PIEZO2, PIGM,
PIGT, PKD1, PKN3, PLAGL1, PLCB3, PLCB4, PLD3, PLEC, PLEKHA8, PLK2, PLXNA2, PLXND1, PM20D2, PNKD, PNP, PNRC1, POFUT3, POLL, POLR3D, POM121C, POU2F1, POU3F2, PPP1CA, PPP1R12A, PPP1R15B,
PPP1R18, PPP2CA, PPP2R5D, PPP4C, PRDM2, PRDM4, PRDM5, PREX1, PRKAA1, PRKAB2, PRKAR1B, PRKDC, PRMT1, PRMT2IP, PRPF8, PRRC2A, PSMA2, PSMB2, PSMB7, PSMC6, PSMD14, PSME4, PTGS2, PTP4A2, PTPN14,
PTPN23, PTPN6, PTPRB, PVR, PXN, PXT1, PYGB, QARS1, QNG1, RAB11FIP2, RAB3GAP2, RAB40C, RAB5IF, RALGAPA2, RALY, RANBP2, RAP1GDS1, RB1CC1, RBFOX2, RBM19, RBM27, RBM4B, RBMS1, RBMS2, RBPJ,
RBPMS, RC3H2, RDX, REV3L, RFTN1, RGS17, RHBDF2, RHOB, RHOBTB2, RHOBTB3, RHOG, RICTOR, RIMKLA, RIMOC1, RNF111, RNF167, RNF213, RNF217, RNF26, RNF41, RNF44, RNFT1, ROBO4, RPAP1, RPL9,
RPS15A, RPS6KA2, RPS6KA3, RPSA, RPUSD3, RRM2, RTKN, RTRAF, RUFY3, RUNX1T1, S100PBP, SCARA3, SCRN1, SEC14L1, SEC16A, SEC31A, SECISBP2L, SELENOT, SEMA4C, SEMA6B, SENP5, SEPTIN11, SERINC3, SERPINA3, SERPINB9,
SERPINH1, SERTAD2, SETD1B, SF3B1, SF3B5, SFSWAP, SH2D3C, SH3RF3, SH3TC1, SHE, SHKBP1, SHLD2, SIK1, SIN3A, SKIL, SLC12A9, SLC16A3, SLC19A2, SLC29A1, SLC30A7, SLC31A1, SLC35A4, SLC35D2, SLC37A4, SLC39A9,
SLC41A2, SLC41A3, SLC43A3, SLC44A2, SLC4A2, SLC4A5, SLC5A6, SLC7A1, SLC9A1, SLCO5A1, SMARCA4, SMARCC1, SMC1A, SMTN, SNRNP200, SNX19, SOBP, SOCS7, SOX18, SOX5, SP1, SPCS3, SPHK1, SPHK2, SPRYD3,
SPTBN2, SPTLC2, SRC, SRF, SRGN, SRSF1, SRSF9, SSH2, STAMBP, STARD13, STAT3, STK25, STK4, STK40, STMP1, STX3, SURF4, SYNCRIP, SYNJ2, SYPL1, SYT16, SZRD1, TAB2, TAB3, TAF5L,
TALDO1, TBC1D9, TCERG1, TEAD4, TEK, TENT2, TET3, TEX261, TFPI, TGFBR2, TGFBR3, TGM2, TGOLN2, THBS1, THOC2, THRA, TIA1, TIE1, TJP1, TLNRD1, TLR4, TM4SF1, TMED10, TMEM132B, TMPO,
TMPRSS2, TNFAIP1, TNFRSF10B, TNFRSF11A, TNFSF10, TNFSF9, TNRC6A, TOM1L2, TOR1AIP2, TP53, TP53BP1, TP53INP1, TPP1, TPP2, TPR, TRAK1, TRAK2, TRAM2, TRANK1, TRAPPC1, TRAPPC10, TRIB1, TRIM25, TRIM27, TRIM3,
TRIM32, TRIM35, TRIO, TRRAP, TSC1, TSC22D2, TSC22D3, TSLIG3A, TSPAN14, TSPAN3, TSPYL1, TTC17, TTC22, TTI1, TTLL11, TTYH3, TUBB2A, TUSC2, UAP1, UBAP2, UBASH3B, UBE2D3, UBE2G2, UBE2J1, UBE2K,
UBE4B, UBR2, URM1, USP10, USP11, USP14, USP47, USP5, VAPA, VASH1, VAV2, VCL, VEZT, VGLL3, VGLL4, VPS13C, VPS26C, VPS4A, VPS53, VPS54, WASF2, WBP1L, WDR13, WDR37, WDR48,
WDR81, WIPI1, WIPI2, WSB1, XKR7, XPO1, XPOT, XPR1, XRN1, YAP1, YOD1, YTHDC2, YWHAG, YWHAH, YWHAZ, ZBED6, ZBTB32, ZBTB5, ZCCHC9, ZDHHC6, ZFHX2, ZFHX3, ZFHX4, ZFP36, ZFP36L2,
ZFR, ZFYVE26, ZNF121, ZNF142, ZNF217, ZNF24, ZNF384, ZNF451, ZNF473, ZNF511, ZNF516, ZNF543, ZNF555, ZNF562, ZNF589, ZNF598, ZNF629, ZNF644, ZNF691, ZNF710, ZNF768, ZNF792, ZNF852, ZSWIM4, ZSWIM6
